MNXR166143: tetracenomycin F2 synthase

Reaction: 10 malonyl-CoA (MNXM1106093) + 8 H(+) (MNXM1) = 10 CO2 (MNXM13) + 10 CoA (MNXM727276) + tetracenomycin F2 (MNXM740785) + 2 H2O (WATER)
Mass and charge balanced.
Compounds:
- malonyl-CoA (MNXM1106093; chebi:57384), C24H33N7O19P3S, charge -5, SMILES CC(C)(COP(=O)([O-])OP(=O)([O-])OC[C@H]1O[C@@H](N2C=NC3=C2N=CN=C3N)[C@H](O)[C@@H]1OP(=O)([O-])[O-])[C@@H](O)C(=O)NCCC(=O)NCCSC(=O)CC(=O)[O-]
- H(+) (MNXM1; mnx:PROTON), H, charge 1, SMILES [H+]
- CO2 (MNXM13; chebi:16526), CO2, charge 0, SMILES O=C=O
- CoA (MNXM727276; chebi:57287), C21H32N7O16P3S, charge -4, SMILES CC(C)(COP(=O)([O-])OP(=O)([O-])OC[C@H]1O[C@@H](N2C=NC3=C2N=CN=C3N)[C@H](O)[C@@H]1OP(=O)([O-])[O-])[C@@H](O)C(=O)NCCC(=O)NCCS
- tetracenomycin F2 (MNXM740785; chebi:77982), C20H14O8, charge -2, SMILES CC(=O)C1=C(O)C2=C(C=C1/C=C(/O)CC(=O)[O-])CC1=C(C2=O)C(O)=CC([O-])=C1
- H2O (WATER; mnx:WATER), H2O, charge 0, SMILES [H]O[H]
EC numbers: 2.3.1.235 (tetracenomycin F2 synthase)

The same reaction in each source database:
- Rhea 21348: 10 malonyl-CoA + 8 H(+) = tetracenomycin F2 + 10 CO2 + 10 CoA + 2 H2O
